Signal pathways involved in glycolysis in HCC
Metabolic reprogramming-driven resistance to multi-kinase inhibitors in hepatocellular carcinoma: molecular mechanisms and therapeutic opportunities. Junxin Li, et al. Mol Cancer. 2026;25(NA). PMC12918548, F3

Signal pathways involved in glycolysis in HCC. The PI3K/AKT, AMPK, c-MYC, and HIF-1α pathways are dysregulated in HCC, promoting the transcription HK2, GLUT1, PKM2, and LDHA. Crosstalk among these signaling pathways forms a complex network that mediates glycolysis in HCC and contributes to HCC cell resistance to MKIs

Possible Homo sapiens genes, matched automatically to the figure's text: IGF2BP1, ACYP1, HIF1A, MTOR, HDAC11, CPSF6, HK2, LDHA, BNIP3, RABIF
